NWD2 (Homo sapiens): relations recorded in Comparative Toxicogenomics Database
Gene-to-gene relations here were derived automatically, often by joining two papers through a shared chemical. They need not mean that one gene acts on the other.

NWD2 has its expression controlled by NOG [PMID 27188386].
NWD2 is affected by 15-acetyldeoxynivalenol [PMID 23792671]; N(alpha)-methyl-L-tryptophan [PMID 31054353]; S-(1,2-dichlorovinyl)-L-cysteine [PMID 35811015]; avobenzone [PMID 31016361]; belinostat [PMID 27188386]; benzo[a]pyrene [PMID 27901495]; caffeine [PMID 35688186]; dorsomorphin [PMID 27188386]; entinostat [PMID 26272509, 27188386]; hydroquinone [PMID 31256213]; panobinostat [PMID 26272509, 27188386]; rotenone [PMID 29955902]; sodium arsenite [PMID 34032870, 36209798]; trichostatin A [PMID 24935251]; valproic acid [PMID 23179753, 24383497, 25979313, 26272509, 27188386].